Relations of Homo sapiens CHRNA7 in PhosphoSitePlus, through Pathway Commons

CHRNA7 has its phosphorylation controlled by SRC [PMID 16251431].